Triacylglycerol (18:1(9Z)/18:1(9Z)/18:3(5Z,9Z,12Z)) (cpd30603) in ModelSEED biochemistry

Formed in:
- 1,2-Diacyl-sn-glycerol (1,2-di-(9Z)-octadecenoyl, 18:1(9Z)/18:1(9Z)) + pinolenyl-coa <=> CoA + Triacylglycerol (18:1(9Z)/18:1(9Z)/18:3(5Z,9Z,12Z)) (rxn34839)
Consumed in:
- H2O + Triacylglycerol (18:1(9Z)/18:1(9Z)/18:3(5Z,9Z,12Z)) <=> H+ + 1,2-Diacyl-sn-glycerol (1,2-di-(9Z)-octadecenoyl, 18:1(9Z)/18:1(9Z)) + pinolenic acid (18:3(5Z,9Z,12Z)) (rxn35133)